A glycan

Properties:
  Mass: 1563.4 (Cer)
  Composition: (Gal)2 (Glc)1 (GlcNAc)1 (Neu5Ac)3 (Cer)1

Classification:
  Lipids > SP  Sphingolipids > SP06 Acidic glycosphingolipids > SP0601 Gangliosides

Name of this glycan: (Gal)2 (Glc)1 (GlcNAc)1 (Neu5Ac)3 (Cer)1
KEGG glycan G00065

Cross-references:
  CCSD
  GlyTouCan: G98545QC
  LIPIDMAPS: LMSP0601ET00
  JCGGDB: JCGG-STR031236
  LipidBank: GSG1121
